Relations between molecules in a Homo sapiens pathway from PathBank.
Pathway Commons derived these pairs by rule from the database's reactions. Any PMIDs belong to those reactions, and may not test the pair.

- Each of ABCC8, KCND2, KCNE2, KCNH2, KCNIP2 catalyses a step that precedes the step catalysed by ATP1A1, ATP1A2, ATP1A3, ATP1A4, ATP1B1, ATP1B2, ATP1B3, FXYD2 [PMID 2430951, 2477373, 2559024, 2838329, 8798450, 8918259 and 64 more].
- ALG10B catalyses a step that precedes the step catalysed by ATP1A1, ATP1A2, ATP1A3, ATP1A4, ATP1B1, ATP1B2, ATP1B3, FXYD2.
- Each of ATP1A1, ATP1A2, ATP1A3, ATP1A4, ATP1B1, ATP1B2, ATP1B3, FXYD2 catalyses a step that precedes the step catalysed by CHRNA4, CHRNB2, SCN10A, SCN1B, SCN5A [PMID 1309946, 1325650, 2430951, 2477373, 2559024, 2838329 and 51 more]; SNTA1, SNTB1, SNTB2.
- Each of CHRNA4, CHRNB2 catalyses a step that precedes the step catalysed by ATP1A1, ATP1A2, ATP1A3, ATP1A4, ATP1B1, ATP1B2, ATP1B3, FXYD2 [PMID 1309946, 1325650, 2430951, 2477373, 2559024, 2838329 and 51 more].
- Each of ABCC8, KCND2, KCNE2, KCNH2, KCNIP2 controls transport of the chemical potassium(1+) [PMID 9023774, 9230439, 9452476, 9831708, 10025409, 10219239 and 51 more].
- ALG10B controls transport of the chemical potassium(1+).
- Each of CACNA1A, CACNB1, GRIN1, GRIN2A, ORAI1 controls transport of the chemical calcium(2+) [PMID 1309948, 2457808, 2844759, 5961668, 6218823, 8107964 and 49 more].
- Each of CACNA1C, CACNA2D2 controls transport of the chemical calcium(2+) [PMID 1309948, 2457808, 2844759, 5961668, 6218823, 7641683 and 63 more].
- Each of CACNA1G, CACNA1H, GRIN3A, KCNQ2, KCNQ3, KCNQ4, KCNQ5 controls transport of the chemical calcium(2+).
- Each of CHRNA4, CHRNB2 controls transport of the chemical sodium(1+) [PMID 1309946, 1325650, 7720699, 8626462, 8987816, 9037075 and 38 more]; potassium(1+); calcium(2+) [PMID 1309948, 2457808, 2844759, 5961668, 6218823, 8107964 and 49 more].
- Each of SCN10A, SCN1B, SCN5A controls transport of the chemical sodium(1+) [PMID 1309946, 1325650, 7720699, 8626462, 8987816, 9037075 and 38 more].
- Each of SNTA1, SNTB1, SNTB2 controls transport of the chemical sodium(1+).
- Found in complexes with one another: ATP1A1, ATP1A2, ATP1A3, ATP1A4, ATP1B1, ATP1B2, ATP1B3, FXYD2 [PMID 14681455, 18075585, 19542013, 21228272, 25772291, 35803952 and 1 more].
- Found in complexes with one another: CACNA1A, CACNA2D2, CACNB1.
- Found in complexes with one another: GRIN1, GRIN2A, GRIN3A [PMID 14681455, 18184566, 19793963, 22246434, 24386575, 25556790 and 1 more].
- Found in complexes with one another: CHRNA4, CHRNB2 [PMID 12202488].
- Found in complexes with one another: KCND2, KCNIP2 [PMID 11747815, 14681455].
- Found in complexes with one another: SCN10A, SCN1B.

Genes (36): ABCC8, ALG10B, ATP1A1, ATP1A2, ATP1A3, ATP1A4, ATP1B1, ATP1B2, ATP1B3, CACNA1A, CACNA1C, CACNA1G, CACNA1H, CACNA2D2, CACNB1, CHRNA4, CHRNB2, FXYD2, GRIN1, GRIN2A, GRIN3A, KCND2, KCNE2, KCNH2, KCNIP2, KCNQ2, KCNQ3, KCNQ4, KCNQ5, ORAI1, SCN10A, SCN1B, SCN5A, SNTA1, SNTB1, SNTB2
Small molecules (3): calcium(2+); potassium(1+); sodium(1+)

Pathway: Diphenoxylate Action Pathway